# MCM2-MCM6-MCM7 complex

Organism: Homo sapiens
Source: CORUM
Purification: anti bait coimmunoprecipitation
Reference: PMID 15448696

Subunits (3):
- MCM2 (minichromosome maintenance complex component 2): DNA replication licensing factor MCM2
- MCM6 (minichromosome maintenance complex component 6): DNA replication licensing factor MCM6
- MCM7 (minichromosome maintenance complex component 7): DNA replication licensing factor MCM7

Functions: nucleus; DNA replication
